Genistein (part 3 of 6)
Homo sapiens, Comparative Toxicogenomics Database, MeSH D019833

- [daidzein co-treated with daidzin co-treated with genistin co-treated with Genistein co-treated with glycitin co-treated with glycitein] results in increased expression of EDRF1 mRNA (PMID 27424125)
- [daidzein co-treated with daidzin co-treated with genistin co-treated with Genistein co-treated with glycitin co-treated with glycitein] affects the expression of EFHD1 mRNA (PMID 27424125)
- ESR2 promotes the reaction [Genistein results in increased expression of EFHD1 protein] (PMID 20884965)
- [Genistein co-treated with ESR1 protein] results in decreased expression of EGFR mRNA (PMID 19347870)
- [Genistein co-treated with ESR1 protein] results in decreased expression of EGFR protein (PMID 19347870)
- [Genistein co-treated with ESR2 protein] results in decreased expression of EGFR mRNA (PMID 19347870)
- [Genistein co-treated with ESR2 protein] results in decreased expression of EGFR protein (PMID 19347870)
- ESR2 promotes the reaction [Genistein results in decreased expression of EIF4G1 protein] (PMID 20884965)
- [Dexamethasone co-treated with Genistein] results in decreased expression of ELF5 mRNA (PMID 25136773)
- Genistein inhibits the reaction [Oxygen deficiency results in increased expression of ELK1 mRNA] (PMID 23452621)
- ESR2 promotes the reaction [Genistein results in increased expression of ELOVL1 protein] (PMID 20884965)
- EP300 promotes the reaction [Genistein promotes the reaction [trichostatin A results in increased expression of TP53 mRNA]] (PMID 26768552)
- EP300 promotes the reaction [Genistein promotes the reaction [trichostatin A results in increased expression of TP53 protein]] (PMID 26768552)
- trichostatin A promotes the reaction [Genistein results in increased expression of EP300 protein] (PMID 26768552)
- [Genistein co-treated with daidzein co-treated with glycitein] results in increased expression of EPHA1 mRNA (PMID 16963248)
- ESR2 promotes the reaction [Genistein results in increased expression of EPHX2 protein] (PMID 20884965)
- Genistein affects the reaction [ERBB2 protein affects the reaction [[sodium arsenite results in increased abundance of Arsenic] which affects the expression of PCNA protein]] (PMID 33396024)
- Genistein affects the reaction [[sodium arsenite results in increased abundance of Arsenic] which affects the phosphorylation of ERBB2 protein] (PMID 33396024)
- Genistein inhibits the reaction [ERBB2 protein promotes the reaction [[sodium arsenite results in increased abundance of Arsenic] which results in increased expression of SNAI1 protein]] (PMID 33396024)
- Genistein inhibits the reaction [ERBB2 protein promotes the reaction [[sodium arsenite results in increased abundance of Arsenic] which results in increased expression of SNAI2 protein]] (PMID 33396024)
- Genistein inhibits the reaction [ERBB2 protein promotes the reaction [[sodium arsenite results in increased abundance of Arsenic] which results in increased expression of VIM protein]] (PMID 33396024)
- [Genistein co-treated with daidzein co-treated with glycitein] results in decreased expression of ESPN mRNA (PMID 16963248)
- 2,2-bis(4-hydroxyphenyl)-1,1,1-trichloroethane inhibits the reaction [Genistein binds to and results in increased activity of ESR1 protein] (PMID 11861976)
- 2,2-bis(4-hydroxyphenyl)-1,1,1-trichloroethane promotes the reaction [Genistein binds to and results in increased activity of ESR1 protein] (PMID 11861976)
- [afimoxifene binds to and results in decreased activity of ESR1 protein] which results in decreased susceptibility to Genistein (PMID 19427779)
- beta Carotene inhibits the reaction [Genistein results in increased activity of ESR1 protein] (PMID 17051425)
- ESR1 mutant form inhibits the reaction [Genistein inhibits the reaction [Dexamethasone results in increased expression of LEFTY1 mRNA]] (PMID 25136773)
- ESR1 mutant form inhibits the reaction [Genistein inhibits the reaction [Dexamethasone results in increased expression of TSC22D3 mRNA]] (PMID 25136773)
- ESR1 mutant form inhibits the reaction [Genistein results in increased expression of NPPC mRNA] (PMID 25136773)
- ESR1 promotes the reaction [Genistein results in decreased expression of HMGN1 protein] (PMID 20884965)
- ESR1 promotes the reaction [Genistein results in decreased expression of HNRNPC protein] (PMID 20884965)
- ESR1 promotes the reaction [Genistein results in decreased expression of KPRP protein] (PMID 20884965)
- ESR1 promotes the reaction [Genistein results in decreased expression of LGALS7 protein] (PMID 20884965)
- ESR1 promotes the reaction [Genistein results in decreased expression of LMNA protein] (PMID 20884965)
- ESR1 promotes the reaction [Genistein results in decreased expression of LMNB1 protein] (PMID 20884965)
- ESR1 promotes the reaction [Genistein results in decreased expression of LPP protein] (PMID 20884965)
- ESR1 promotes the reaction [Genistein results in decreased expression of MAP4 protein] (PMID 20884965)
- ESR1 promotes the reaction [Genistein results in decreased expression of MOGS protein] (PMID 20884965)
- ESR1 promotes the reaction [Genistein results in decreased expression of MYO15A protein] (PMID 20884965)
- ESR1 promotes the reaction [Genistein results in decreased expression of NASP protein] (PMID 20884965)
- ESR1 promotes the reaction [Genistein results in decreased expression of NFS1 protein] (PMID 20884965)
- ESR1 promotes the reaction [Genistein results in decreased expression of NLN protein] (PMID 20884965)
- ESR1 promotes the reaction [Genistein results in decreased expression of NPC2 protein] (PMID 20884965)
- ESR1 promotes the reaction [Genistein results in decreased expression of PIP protein] (PMID 20884965)
- ESR1 promotes the reaction [Genistein results in decreased expression of PNKD protein] (PMID 20884965)
- ESR1 promotes the reaction [Genistein results in decreased expression of POFUT1 protein] (PMID 20884965)
- ESR1 promotes the reaction [Genistein results in decreased expression of RPS16 protein] (PMID 20884965)
- ESR1 promotes the reaction [Genistein results in decreased expression of RPS18 protein] (PMID 20884965)
- ESR1 promotes the reaction [Genistein results in decreased expression of RPS25 protein] (PMID 20884965)
- ESR1 promotes the reaction [Genistein results in decreased expression of RPS29 protein] (PMID 20884965)
- ESR1 promotes the reaction [Genistein results in decreased expression of S100A8 protein] (PMID 20884965)
- ESR1 promotes the reaction [Genistein results in decreased expression of S100A9 protein] (PMID 20884965)
- ESR1 promotes the reaction [Genistein results in decreased expression of SEPHS1 protein] (PMID 20884965)
- ESR1 promotes the reaction [Genistein results in decreased expression of SYAP1 protein] (PMID 20884965)
- ESR1 promotes the reaction [Genistein results in decreased expression of THOC2 protein] (PMID 20884965)
- ESR1 promotes the reaction [Genistein results in decreased expression of TIMM10B protein] (PMID 20884965)
- ESR1 promotes the reaction [Genistein results in decreased expression of TOMM40 protein] (PMID 20884965)
- ESR1 promotes the reaction [Genistein results in decreased expression of TPR protein] (PMID 20884965)
- ESR1 promotes the reaction [Genistein results in decreased expression of VAT1 protein] (PMID 20884965)
- ESR1 promotes the reaction [Genistein results in increased expression of KRT18 protein] (PMID 20884965)
- ESR1 promotes the reaction [Genistein results in increased expression of KRT19 protein] (PMID 20884965)
- ESR1 promotes the reaction [Genistein results in increased expression of KRT8 protein] (PMID 20884965)
- ESR1 promotes the reaction [Genistein results in increased expression of MGP protein] (PMID 20884965)
- ESR1 promotes the reaction [Genistein results in increased expression of MRPL20 protein] (PMID 20884965)
- ESR1 promotes the reaction [Genistein results in increased expression of MYH10 protein] (PMID 20884965)
- ESR1 promotes the reaction [Genistein results in increased expression of MYH14 protein] (PMID 20884965)
- ESR1 promotes the reaction [Genistein results in increased expression of MYH9 protein] (PMID 20884965)
- ESR1 promotes the reaction [Genistein results in increased expression of MYL12B protein] (PMID 20884965)
- ESR1 promotes the reaction [Genistein results in increased expression of MYL6 protein] (PMID 20884965)
- ESR1 promotes the reaction [Genistein results in increased expression of NBN protein] (PMID 20884965)
- ESR1 promotes the reaction [Genistein results in increased expression of NFAT5 protein] (PMID 20884965)
- ESR1 promotes the reaction [Genistein results in increased expression of NIBAN1 protein] (PMID 20884965)
- ESR1 promotes the reaction [Genistein results in increased expression of NPM1 protein] (PMID 20884965)
- ESR1 promotes the reaction [Genistein results in increased expression of RCN1 protein] (PMID 20884965)
- ESR1 promotes the reaction [Genistein results in increased expression of RPL23AP37 protein] (PMID 20884965)
- ESR1 promotes the reaction [Genistein results in increased expression of SLC3A2 protein] (PMID 20884965)
- ESR1 promotes the reaction [Genistein results in increased expression of SLC7A5 protein] (PMID 20884965)
- ESR1 promotes the reaction [Genistein results in increased expression of TMEM120A protein] (PMID 20884965)
- ESR1 promotes the reaction [Genistein results in increased expression of TTBK2 protein] (PMID 20884965)
- ESR1 protein affects the susceptibility to Genistein (PMID 17275032)
- ESR1 protein inhibits the reaction [Genistein results in increased expression of PGR mRNA] (PMID 23384675)
- ESR1 protein inhibits the reaction [Genistein results in increased expression of PRSS23 mRNA] (PMID 23384675)
- ESR1 protein inhibits the reaction [Genistein results in increased expression of TFF1 mRNA] (PMID 23384675)
- [Estradiol co-treated with Genistein co-treated with o,p'-DDT] affects the expression of ESR1 mRNA (PMID 11922773)
- [Fulvestrant binds to and results in decreased activity of ESR1 protein] which results in decreased susceptibility to Genistein (PMID 19427779)
- Fulvestrant inhibits the reaction [Genistein results in increased activity of ESR1 protein] (PMID 20599613, 22562034)
- Genistein binds to and results in increased activity of ESR1 protein (PMID 10397250, 11502892, 11861976)
- [Genistein binds to ESR1 protein] which binds to NCOA2 protein (PMID 15123288)
- [Genistein co-treated with ESR1 protein] results in increased expression of LTF mRNA (PMID 21783566)
- Genistein inhibits the reaction [16 alpha-iodoestradiol binds to ESR1 protein] (PMID 9048584)
- Genistein inhibits the reaction [bisphenol A results in increased expression of ESR1 mRNA] (PMID 23933164)
- Genistein inhibits the reaction [bisphenol A results in increased expression of ESR1 protein] (PMID 23933164)
- Genistein inhibits the reaction [Estradiol binds to ESR1 protein] (PMID 10964929, 11368622, 14579009)
- Genistein inhibits the reaction [Estradiol results in increased activity of ESR1 protein] (PMID 16434996)
- Genistein inhibits the reaction [Estradiol results in increased expression of ESR1 mRNA] (PMID 23933164)
- Genistein inhibits the reaction [Estradiol results in increased expression of ESR1 protein] (PMID 23933164)
- Genistein promotes the reaction [ESR1 protein binds to ESR1 protein] (PMID 15713566, 36513145)
- Genistein promotes the reaction [ESR1 protein binds to GREB1 promoter] (PMID 23019147)
- Genistein promotes the reaction [ESR1 protein binds to JUND promoter] (PMID 23019147)
- Genistein promotes the reaction [ESR1 protein binds to NCOA1 protein] (PMID 10964929)
- Genistein promotes the reaction [ESR1 protein binds to NCOA2 protein] (PMID 10964929)
- Genistein promotes the reaction [ESR1 protein binds to TSC22D3 promoter] (PMID 25136773)
- Genistein promotes the reaction [ESR1 protein modified form binds to NCOA1 protein modified form] (PMID 23383871)
- Genistein promotes the reaction [ESR1 protein modified form binds to NRIP1 protein modified form] (PMID 23383871)
- Genistein promotes the reaction [Estradiol results in increased activity of ESR1 protein] (PMID 16118406, 17716812)
- Genistein promotes the reaction [H1-3 protein binds to ESR1 protein] (PMID 27156127)
- Genistein promotes the reaction [HSP90AB2P protein binds to ESR1 protein] (PMID 27156127)
- Genistein promotes the reaction [KHDRBS2 protein binds to ESR1 protein] (PMID 27156127)
- Genistein promotes the reaction [KRT78 protein binds to ESR1 protein] (PMID 27156127)
- Genistein promotes the reaction [NCOA1 protein binds to ESR1 protein] (PMID 27156127)
- Genistein promotes the reaction [NCOA2 protein binds to ESR1 protein] (PMID 15084758)
- Genistein promotes the reaction [NCOA3 protein binds to ESR1 protein] (PMID 27156127)
- Genistein promotes the reaction [NELFE protein binds to ESR1 protein] (PMID 27156127)
- Genistein promotes the reaction [RPS20 protein binds to ESR1 protein] (PMID 27156127)
- Genistein promotes the reaction [TMEM205 protein binds to ESR1 protein] (PMID 27156127)
- Genistein promotes the reaction [TSPYL5 protein binds to ESR1 protein] (PMID 27156127)
- Methoxychlor metabolite inhibits the reaction [Genistein binds to and results in increased activity of ESR1 protein] (PMID 11861976)
- Methoxychlor metabolite promotes the reaction [Genistein binds to and results in increased activity of ESR1 protein] (PMID 11861976)
- RU 58668 promotes the reaction [Fulvestrant inhibits the reaction [Genistein results in increased activity of ESR1 protein]] (PMID 20599613)
- 2,2-bis(4-hydroxyphenyl)-1,1,1-trichloroethane inhibits the reaction [Genistein binds to and results in increased activity of ESR2 protein] (PMID 11861976)
- beta Carotene inhibits the reaction [Genistein results in increased activity of ESR2 protein] (PMID 17051425)
- [bisphenol A co-treated with Genistein] results in increased expression of ESR2 protein (PMID 32963737)
- ESR2 affects the susceptibility to Genistein (PMID 21161820)
- ESR2 gene polymorphism affects the reaction [[Genistein co-treated with daidzein] affects the expression of VCAM1 protein] (PMID 16332659)
- ESR2 gene polymorphism affects the susceptibility to [Genistein co-treated with daidzein] (PMID 16332659)
- ESR2 promotes the reaction [Genistein results in decreased expression of ESR2 protein] (PMID 20884965)
- ESR2 promotes the reaction [Genistein results in decreased expression of FHL2 protein] (PMID 20884965)
- ESR2 promotes the reaction [Genistein results in decreased expression of FLNA protein] (PMID 20884965)
- ESR2 promotes the reaction [Genistein results in decreased expression of GPS1 protein] (PMID 20884965)
- ESR2 promotes the reaction [Genistein results in decreased expression of H2AC11 protein] (PMID 20884965)
- ESR2 promotes the reaction [Genistein results in decreased expression of H2AZ1 protein] (PMID 20884965)
- ESR2 promotes the reaction [Genistein results in decreased expression of H4C1 protein] (PMID 20884965)
- ESR2 promotes the reaction [Genistein results in decreased expression of HNRNPC protein] (PMID 20884965)
- ESR2 promotes the reaction [Genistein results in decreased expression of ISG15 protein] (PMID 20884965)
- ESR2 promotes the reaction [Genistein results in decreased expression of ISYNA1 protein] (PMID 20884965)
- ESR2 promotes the reaction [Genistein results in decreased expression of ITGAV protein] (PMID 20884965)
- ESR2 promotes the reaction [Genistein results in decreased expression of LDHB protein] (PMID 20884965)
- ESR2 promotes the reaction [Genistein results in decreased expression of LMNA protein] (PMID 20884965)
- ESR2 promotes the reaction [Genistein results in decreased expression of LMNB2 protein] (PMID 20884965)
- ESR2 promotes the reaction [Genistein results in decreased expression of MAP4 protein] (PMID 20884965)
- ESR2 promotes the reaction [Genistein results in decreased expression of MATR3 protein] (PMID 20884965)
- ESR2 promotes the reaction [Genistein results in decreased expression of MX1 protein] (PMID 20884965)
- ESR2 promotes the reaction [Genistein results in decreased expression of NFKB2 protein] (PMID 20884965)
- ESR2 promotes the reaction [Genistein results in decreased expression of PPL protein] (PMID 20884965)
- ESR2 promotes the reaction [Genistein results in decreased expression of PRAF2 protein] (PMID 20884965)
- ESR2 promotes the reaction [Genistein results in decreased expression of PREX1 protein] (PMID 20884965)
- ESR2 promotes the reaction [Genistein results in decreased expression of PRSS8 protein] (PMID 20884965)
- ESR2 promotes the reaction [Genistein results in decreased expression of REEP5 protein] (PMID 20884965)
- ESR2 promotes the reaction [Genistein results in decreased expression of RPL38 protein] (PMID 20884965)
- ESR2 promotes the reaction [Genistein results in decreased expression of S100A16 protein] (PMID 20884965)
- ESR2 promotes the reaction [Genistein results in decreased expression of S100A8 protein] (PMID 20884965)
- ESR2 promotes the reaction [Genistein results in decreased expression of SDHB protein] (PMID 20884965)
- ESR2 promotes the reaction [Genistein results in decreased expression of SLK protein] (PMID 20884965)
- ESR2 promotes the reaction [Genistein results in decreased expression of SRPRA protein] (PMID 20884965)
- ESR2 promotes the reaction [Genistein results in decreased expression of STAT1 protein] (PMID 20884965)
- ESR2 promotes the reaction [Genistein results in decreased expression of TNKS1BP1 protein] (PMID 20884965)
- ESR2 promotes the reaction [Genistein results in decreased expression of TOP2B protein] (PMID 20884965)
- ESR2 promotes the reaction [Genistein results in decreased expression of TTC9C protein] (PMID 20884965)
- ESR2 promotes the reaction [Genistein results in decreased expression of UBE2L6 protein] (PMID 20884965)
- ESR2 promotes the reaction [Genistein results in decreased expression of UBTF protein] (PMID 20884965)
- ESR2 promotes the reaction [Genistein results in decreased expression of UGDH protein] (PMID 20884965)
- ESR2 promotes the reaction [Genistein results in decreased expression of VCL protein] (PMID 20884965)
- ESR2 promotes the reaction [Genistein results in increased expression of ESR2 protein] (PMID 20884965)
- ESR2 promotes the reaction [Genistein results in increased expression of FGFR2 protein] (PMID 20884965)
- ESR2 promotes the reaction [Genistein results in increased expression of GIPC1 protein] (PMID 20884965)
- ESR2 promotes the reaction [Genistein results in increased expression of GOT2 protein] (PMID 20884965)
- ESR2 promotes the reaction [Genistein results in increased expression of H1-0 protein] (PMID 20884965)
- ESR2 promotes the reaction [Genistein results in increased expression of H1-2 protein] (PMID 20884965)
- ESR2 promotes the reaction [Genistein results in increased expression of H1-4 protein] (PMID 20884965)
- ESR2 promotes the reaction [Genistein results in increased expression of H1-5 protein] (PMID 20884965)
- ESR2 promotes the reaction [Genistein results in increased expression of H2AC11 protein] (PMID 20884965)
- ESR2 promotes the reaction [Genistein results in increased expression of H2AC4 protein] (PMID 20884965)
- ESR2 promotes the reaction [Genistein results in increased expression of H2BC15 protein] (PMID 20884965)
- ESR2 promotes the reaction [Genistein results in increased expression of H4C1 protein] (PMID 20884965)
- ESR2 promotes the reaction [Genistein results in increased expression of HNRNPA2B1 protein] (PMID 20884965)
- ESR2 promotes the reaction [Genistein results in increased expression of HNRNPC protein] (PMID 20884965)
- ESR2 promotes the reaction [Genistein results in increased expression of HNRNPUL2 protein] (PMID 20884965)
- ESR2 promotes the reaction [Genistein results in increased expression of HSD17B8 protein] (PMID 20884965)
- ESR2 promotes the reaction [Genistein results in increased expression of HSPA9 protein] (PMID 20884965)
- ESR2 promotes the reaction [Genistein results in increased expression of ISYNA1 protein] (PMID 20884965)
- ESR2 promotes the reaction [Genistein results in increased expression of KIAA0753 protein] (PMID 20884965)
- ESR2 promotes the reaction [Genistein results in increased expression of KRT18 protein] (PMID 20884965)
- ESR2 promotes the reaction [Genistein results in increased expression of KRT19 protein] (PMID 20884965)
- ESR2 promotes the reaction [Genistein results in increased expression of KRT8 protein] (PMID 20884965)
- ESR2 promotes the reaction [Genistein results in increased expression of LAMP2 protein] (PMID 20884965)
- ESR2 promotes the reaction [Genistein results in increased expression of LMNA protein] (PMID 20884965)
- ESR2 promotes the reaction [Genistein results in increased expression of LYRM7 protein] (PMID 20884965)
- ESR2 promotes the reaction [Genistein results in increased expression of MATR3 protein] (PMID 20884965)
- ESR2 promotes the reaction [Genistein results in increased expression of MGP protein] (PMID 20884965)
- ESR2 promotes the reaction [Genistein results in increased expression of MRM3 protein] (PMID 20884965)
- ESR2 promotes the reaction [Genistein results in increased expression of MUC1 protein] (PMID 20884965)
- ESR2 promotes the reaction [Genistein results in increased expression of NHERF1 protein] (PMID 20884965)
- ESR2 promotes the reaction [Genistein results in increased expression of NPM1 protein] (PMID 20884965)
- ESR2 promotes the reaction [Genistein results in increased expression of NUMA1 protein] (PMID 20884965)
- ESR2 promotes the reaction [Genistein results in increased expression of PIP protein] (PMID 20884965)
- ESR2 promotes the reaction [Genistein results in increased expression of PRMT1 protein] (PMID 20884965)
- ESR2 promotes the reaction [Genistein results in increased expression of PTGR2 protein] (PMID 20884965)
- ESR2 promotes the reaction [Genistein results in increased expression of PYGB protein] (PMID 20884965)
- ESR2 promotes the reaction [Genistein results in increased expression of RAB18 protein] (PMID 20884965)
- ESR2 promotes the reaction [Genistein results in increased expression of REEP5 protein] (PMID 20884965)
- ESR2 promotes the reaction [Genistein results in increased expression of RNPEP protein] (PMID 20884965)
- ESR2 promotes the reaction [Genistein results in increased expression of S100A9 protein] (PMID 20884965)
- ESR2 promotes the reaction [Genistein results in increased expression of SEPHS1 protein] (PMID 20884965)
- ESR2 promotes the reaction [Genistein results in increased expression of TFRC protein] (PMID 20884965)
- ESR2 promotes the reaction [Genistein results in increased expression of TMT1A protein] (PMID 20884965)
- ESR2 promotes the reaction [Genistein results in increased expression of TP53I3 protein] (PMID 20884965)
- ESR2 promotes the reaction [Genistein results in increased expression of TRMT112 protein] (PMID 20884965)
- ESR2 promotes the reaction [Genistein results in increased expression of VPS24 protein] (PMID 20884965)
- ESR2 protein affects the susceptibility to Genistein (PMID 17275032)
- Fulvestrant inhibits the reaction [Genistein results in increased expression of ESR2 protein] (PMID 24685904)
- Genistein binds to and results in increased activity of ESR2 protein (PMID 11502892, 11861976, 12547825)
- [Genistein binds to ESR2 protein] which binds to NCOA2 protein (PMID 15123288)
- [Genistein co-treated with ESR2 protein] results in increased expression of LTF mRNA (PMID 21783566)
- [Genistein co-treated with ESR2 protein] results in increased expression of PTGS2 mRNA (PMID 19347870)
- Genistein inhibits the reaction [Estradiol binds to ESR2 protein] (PMID 10964929, 11368622, 16566672)
- Genistein inhibits the reaction [KAT5 protein results in decreased activity of ESR2 protein] (PMID 23857583)
- Genistein inhibits the reaction [KAT5 protein results in increased activity of ESR2 protein] (PMID 23857583)
- Genistein promotes the reaction [ESR2 protein binds to ESR2 protein] (PMID 36513145)
- Genistein promotes the reaction [ESR2 protein binds to NCOA1 protein] (PMID 10964929)
- Genistein promotes the reaction [ESR2 protein binds to NCOA2 protein] (PMID 10964929)
- Genistein promotes the reaction [Estradiol results in increased activity of ESR2 protein] (PMID 16118406)
- Methoxychlor metabolite inhibits the reaction [Genistein binds to and results in increased activity of ESR2 protein] (PMID 11861976)
- Genistein binds to and results in increased activity of ESRRA protein (PMID 14638870, 15955695)
- Genistein binds to and results in increased activity of ESRRA protein mutant form (PMID 14638870)
- Genistein binds to and results in increased activity of ESRRB protein (PMID 14638870)
- Genistein promotes the reaction [ESRRB protein binds to PNRC1 protein] (PMID 14638870)
- Genistein inhibits the reaction [bisphenol A results in increased expression of ESRRG mRNA] (PMID 32963737)
- Genistein inhibits the reaction [bisphenol A results in increased expression of ESRRG protein] (PMID 32963737)
- Genistein promotes the reaction [ESRRG protein binds to PNRC1 protein] (PMID 14638870)
- Genistein inhibits the reaction [F2 protein results in increased localization of Calcium] (PMID 19814731)
- Genistein inhibits the reaction [Oxygen deficiency results in increased expression of F2R mRNA] (PMID 23452621)
- Genistein inhibits the reaction [Oxygen deficiency results in increased expression of FADD mRNA] (PMID 23452621)
- [daidzein co-treated with daidzin co-treated with genistin co-treated with Genistein co-treated with glycitin co-treated with glycitein] results in decreased expression of FAM171A2 mRNA (PMID 27424125)
- [daidzein co-treated with daidzin co-treated with genistin co-treated with Genistein co-treated with glycitin co-treated with glycitein] results in increased expression of FAM180A mRNA (PMID 27424125)
- [daidzein co-treated with daidzin co-treated with genistin co-treated with Genistein co-treated with glycitin co-treated with glycitein] results in increased expression of FAM210B mRNA (PMID 27424125)
- [daidzein co-treated with daidzin co-treated with genistin co-treated with Genistein co-treated with glycitin co-treated with glycitein] affects the expression of FAM241B mRNA (PMID 27424125)
- Genistein inhibits the reaction [Oxygen deficiency results in increased expression of FASLG mRNA] (PMID 23452621)
- [daidzein co-treated with daidzin co-treated with genistin co-treated with Genistein co-treated with glycitin co-treated with glycitein] results in decreased expression of FGD6 mRNA (PMID 27424125)
